YNCJ0017C (SGD:S000006583)
Organism: Saccharomyces cerevisiae S288C
Type: Gene Ontology causal activity model

Annotated activities:
- YNCJ0017C acts in translational elongation [PMID 9023104]
- YNCJ0017C acts in regulation of translation in response to stress [PMID 27609601]
- YNCJ0017C has ribosome binding [PMID 27609601]
- YNCJ0017C has translation repressor activity [PMID 27609601]
- YNCJ0017C has triplet codon-amino acid adaptor activity [PMID 9023104]
Other statements:
- YNCJ0017C (located in cytosol) [PMID 9023104]